Organism: Homo sapiens

Receptors in cell-cell communication lists:
1. PDGFRA (Platelet-derived growth factor receptor alpha): listed by Cellinker (via LIANA), LIANA consensus, NicheNet v2
2. TNFRSF12A (Tumor necrosis factor receptor superfamily member 12A): listed by Cellinker (via LIANA), LIANA consensus, NicheNet v2

Ligand: PSG5
Protein name: Pregnancy-specific beta-1-glycoprotein 5